Trenbolone
KEGG compound C14261
Also called: 17-beta-Hydroxyestra-4,9,11-trien-3-one

[Properties]
- Formula: C18H22O2
- Exact mass: 270.1620
- Mol weight: 270.37

[Comment]
- Same as: D08627

[Cross-references]
- CAS: 10161-33-8
- PubChem: 17395261
- ChEBI: 35018
- NIKKAJI: J8.986I
